# Mutation-caused aberrant Abeta to AGE-RAGE signaling pathway
KEGG network element N00996, Homo sapiens
Type: Variant

## Definition
APP* -> Abeta -> AGER -> RAS -> RAF -> MEK -> ERK -> NFKB => (TNF,IL6,NOS2)

## Steps
1) APP* leads to Abeta (Amyloid beta protein 42, Amyloid beta protein 40).
2) Abeta activates AGER.
3) AGER activates RAS (HRAS, KRAS, NRAS).
4) RAS activates RAF (ARAF, BRAF, RAF1).
5) RAF activates MEK (MAP2K1, MAP2K2).
6) MEK activates ERK (MAPK1, MAPK3).
7) ERK activates NFKB (NFKB1+RELA).
8) NFKB induces expression of (TNF,IL6,NOS2).

## Variants
351v1 (APP*)  APP mutation

## Metabolites
Beta-amyloid protein 42 (C16515)
Beta-amyloid protein 40 (C16514)

## Genes
APP; amyloid beta precursor protein (GeneID 351)
AGER; advanced glycosylation end-product specific receptor (GeneID 177)
HRAS; HRas proto-oncogene, GTPase (GeneID 3265)
KRAS; KRAS proto-oncogene, GTPase (GeneID 3845)
NRAS; NRAS proto-oncogene, GTPase (GeneID 4893)
ARAF; A-Raf proto-oncogene, serine/threonine kinase (GeneID 369)
BRAF; B-Raf proto-oncogene, serine/threonine kinase (GeneID 673)
RAF1; Raf-1 proto-oncogene, serine/threonine kinase (GeneID 5894)
MAP2K1; mitogen-activated protein kinase kinase 1 (GeneID 5604)
MAP2K2; mitogen-activated protein kinase kinase 2 (GeneID 5605)
MAPK1; mitogen-activated protein kinase 1 (GeneID 5594)
MAPK3; mitogen-activated protein kinase 3 (GeneID 5595)
NFKB1; nuclear factor kappa B subunit 1 (GeneID 4790)
RELA; RELA proto-oncogene, NF-kB subunit (GeneID 5970)
TNF; tumor necrosis factor (GeneID 7124)
IL6; interleukin 6 (GeneID 3569)
NOS2; nitric oxide synthase 2 (GeneID 4843)

## Network maps
Alzheimer disease (nt06460)
Pathways of neurodegeneration (nt06466)

## Pathways
Alzheimer disease (hsa05010)

## Diseases
Alzheimer disease (H00056)

## References
Small DH et al. Alzheimer's disease and Abeta toxicity: from top to bottom. Nat Rev Neurosci 2:595-8 (2001) doi:10.1038/35086072
Srikanth V et al. Advanced glycation endproducts and their receptor RAGE in Alzheimer's disease. Neurobiol Aging 32:763-77 (2011) doi:10.1016/j.neurobiolaging.2009.04.016
Origlia N et al. MAPK, beta-amyloid and synaptic dysfunction: the role of RAGE. Expert Rev Neurother 9:1635-45 (2009) doi:10.1586/ern.09.107
Origlia N et al. Abeta-dependent Inhibition of LTP in different intracortical circuits of the visual cortex: the role of RAGE. J Alzheimers Dis 17:59-68 (2009) doi:10.3233/JAD-2009-1045
